Reaction: NADH (MNXM10) + etonogestrel (MNXM52876) = 3alpha-Hydroxy Desogestrel (MNXM1100195) + NAD(+) (MNXM8)
Not balanced or not checked.
Compounds:
- NADH (MNXM10; chebi:57945), C21H27N7O14P2, charge -2, SMILES NC(=O)C1=CN([C@@H]2O[C@H](COP(=O)([O-])OP(=O)([O-])OC[C@H]3O[C@@H](N4C=NC5=C4N=CN=C5N)[C@H](O)[C@@H]3O)[C@@H](O)[C@H]2O)C=CC1
- etonogestrel (MNXM52876; chebi:50777), C22H28O2, charge 0, SMILES C#C[C@]1(O)CC[C@H]2[C@@H]3CCC4=CC(=O)CC[C@@H]4[C@H]3C(=C)C[C@@]21CC
- 3alpha-Hydroxy Desogestrel (MNXM1100195; sabiorkM:31108)
- NAD(+) (MNXM8; chebi:57540), C21H26N7O14P2, charge -1, SMILES NC(=O)C1=CC=C[N+]([C@@H]2O[C@H](COP(=O)([O-])OP(=O)([O-])OC[C@H]3O[C@@H](N4C=NC5=C4N=CN=C5N)[C@H](O)[C@@H]3O)[C@@H](O)[C@H]2O)=C1

The same reaction in each source database:
- SABIO-RK: NAD+ + 3alpha-Hydroxy Desogestrel = NADH + H+ + Etonogestrel

Names: 3alpha-hydroxysteroid 3-dehydrogenase (Si-specific)
EC numbers: 1.1.1.50 (3alpha-hydroxysteroid 3-dehydrogenase (Si-specific))
Source identifiers: SABIO-RK 15075
MetaNetX MNXR172854
